octanoylglycerol (cpd41594) in ModelSEED biochemistry

formula C3H6O3R2, charge 0; SMILES *OCC(CO)O*

ChEBI 88070

Formed in:
- H2O + dioctanoylglycerol <=> H+ + octanoate + octanoylglycerol (rxn52525)
Consumed in:
- H2O + octanoylglycerol <=> H+ + Glycerol + octanoate (rxn52636)